Pathway figure: Representative cell cycle pathway between PCOS arrested and non-arrested 2-cell embryos
Paper: Transcriptome analysis of PCOS arrested 2-cell embryos. Cuiling Lu, et al. Cell Cycle. 2018;17(8):1007-1013. PMC6103702, F5
Candidate Homo sapiens genes, from OCR of the figure and alias matching: SMAD2, SMAD3, SMAD4, RAD21, BUB1, PCNA, CDC25A, CDK7, CDK2, SKP2, MST1, CDC45, E2F1, ORC1, ORC2, ORC3

Caption: Representative cell cycle pathway between PCOS arrested and non-arrested 2-cell embryos. Red, down-regulated gene names.
